MNXR188397: Inositol 1 3 4 5 triphosphate 6 kinase nucleus

Reaction: 1D-myo-inositol 1,3,4,5,6-pentakisphosphate + H(+) + ADP = 1D-myo-inositol 1,3,4,5-tetrakisphosphate + ATP
Mass and charge balanced.
Compounds:
- 1D-myo-inositol 1,3,4,5,6-pentakisphosphate (MNXM1104075; chebi:57733), C6H7O21P5, charge -10, SMILES O=P([O-])([O-])O[C@@H]1[C@@H](OP(=O)([O-])[O-])[C@H](OP(=O)([O-])[O-])[C@H](O)[C@H](OP(=O)([O-])[O-])[C@H]1OP(=O)([O-])[O-]
- H(+) (MNXM1; mnx:PROTON), H, charge 1, SMILES [H+]
- ADP (MNXM40333; chebi:456216), C10H12N5O10P2, charge -3, SMILES NC1=NC=NC2=C1N=CN2[C@@H]1O[C@H](COP(=O)([O-])OP(=O)([O-])[O-])[C@@H](O)[C@H]1O
- 1D-myo-inositol 1,3,4,5-tetrakisphosphate (MNXM1363876; chebi:57895), C6H8O18P4, charge -8, SMILES O=P([O-])([O-])O[C@H]1[C@H](O)[C@@H](OP(=O)([O-])[O-])[C@H](OP(=O)([O-])[O-])[C@@H](OP(=O)([O-])[O-])[C@H]1O
- ATP (MNXM3; chebi:30616), C10H12N5O13P3, charge -4, SMILES NC1=NC=NC2=C1N=CN2[C@@H]1O[C@H](COP(=O)([O-])OP(=O)([O-])OP(=O)([O-])[O-])[C@@H](O)[C@H]1O
EC numbers: 2.7.1.151 (inositol-polyphosphate multikinase)

The same reaction in each source database:
- BiGG MI1345PKn (Inositol 1 3 4 5 triphosphate 6 kinase nucleus): ADP C10H12N5O10P2 + H+ + 1D myo Inositol 1 3 4 5 6 pentakisphosphate C6H7O21P5 = ATP C10H12N5O13P3 + 1D myo Inositol 1 3 4 5 tetrakisphosphate C6H8O18P4
- KEGG R10953 (ATP:1D-myo-inositol-1,3,4,5-tetrakisphosphate 6-phosphotransferase): ATP + 1D-myo-Inositol 1,3,4,5-tetrakisphosphate <=> ADP + 1D-myo-Inositol 1,3,4,5,6-pentakisphosphate
- MetaCyc RXN-7184: D-myo-inositol (1,3,4,5)-tetrakisphosphate + ATP => H+ + D-myo-inositol 1,3,4,5,6-pentakisphosphate + ADP
- SABIO-RK 12019: ATP + 1D-myo-Inositol 1,3,4,5-tetrakisphosphate = ADP + 1D-myo-Inositol 1,3,4,5,6-pentakisphosphate
- ModelSEED rxn13344 (inositol-1,3,4,5-triphosphate 6-kinase, nucleus; MI1345PKn; inositol-1,3,4,5-triphosphate 6-kinase): ATP + Inositol 1,3,4,5-tetrakisphosphate = ADP + H+ + Inositol 1,3,4,5,6-pentakisphosphate
- ModelSEED rxn24253 (RXN-7184.c; inositol-1,3,4,5-triphosphate 6-kinase): ATP + Inositol 1,3,4,5-tetrakisphosphate = ADP + H+ + Inositol 1,3,4,5,6-pentakisphosphate
- VMH MI1345PKn: ATP + 1D-myo-inositol 1,3,4,5-tetrakisphosphate(8-) => h + ADP + myo-inositol 1,3,4,5,6-pentakisphosphate(10-)
